Caption: Classical Non- genomic pathway of dexamethasone in the corticosteroid therapy for COVID 19.Severity of the infection warrants high dosage of corticosteroid. At higher dosages, dexamethasone (DM) binds to the membrane-associated glucocorticoid receptor (GR) on the T- lymphocytes which impairs the T lymphocyte–mediated immune response. Simultaneously, the integrin in cytoplasm binds with GR complex and activates focal adhesion kinase (FAK). Moreover, the high dosages of DM also influence active transport of calcium and sodium ions to suppress the inflammation.
Paper: Mucormycosis (black fungus) ensuing COVID-19 and comorbidity meets - Magnifying global pandemic grieve and catastrophe begins. Karthika Pushparaj, et al. Sci Total Environ. 2022 Jan 20;805:150355-150355. PMC8443313, F3
Pathway figure: Mucormycosis (black fungus) ensuing COVID-19 and comorbidity meets - Magnifying global pandemic grieve and catastrophe begins
